Possible Homo sapiens genes, matched automatically to the figure's text: MMP13, MMP14, VEGFA, HGF, CCL2, CXCL12

Caption: A proposed model illustrates the interplay between LMO1-overexpressing human NB cells and the tumor microenvironment during metastasisOverexpression of LMO1 in NB cells increases the secretion of cytokines that (1) activate the PI3K pathway in macrophages, leading to the upregulation of MMPs expression, and (2) promote ECM remodeling and angiogenesis. Together with the enhanced migratory and invasive capacities of LMO1-overexpressing NB cells (as shown previously14), these processes collectively drive NB metastasis
Paper: LMO1 expression in neuroblastoma cells reprograms tumor-associated macrophages to promote metastasis. Ke-En Tan, et al. iScience. 2026 Mar 20;29(3). PMC12997303, F7
Pathway figure: LMO1 expression in neuroblastoma cells reprograms tumor-associated macrophages to promote metastasis
